Organism: Homo sapiens
Source: scConnect, family

Members (21):
CIITA, NLRC3, NLRC4, NLRC5, NLRP1, NLRP10, NLRP11, NLRP12, NLRP13, NLRP14, NLRP2, NLRP3, NLRP4, NLRP5, NLRP6, NLRP7, NLRP8, NLRP9, NLRX1, NOD1, NOD2

Category: NOD-like receptor family